Pathway: Synthesis and degradation of ketone bodies
KEGG reference pathway map00072
Class: Metabolism > Lipid metabolism

## Reactions
(R)-3-Hydroxybutanoate <=> Acetoacetate. Reaction R01361: (R)-3-Hydroxybutanoate + NAD+ <=> Acetoacetate + NADH + H+ [EC 1.1.1.30]. Catalysed by 3-hydroxybutyrate dehydrogenase (BDH1, bdhA, K00019). Genes: human BDH2, BDH1.
Acetoacetate <=> Acetoacetyl-CoA. Reaction R00410: Succinyl-CoA + Acetoacetate <=> Succinate + Acetoacetyl-CoA [EC 2.8.3.5]. Catalysed by 3-oxoacid CoA-transferase (OXCT, K01027); 3-oxoacid CoA-transferase subunit A (scoA, K01028); 3-oxoacid CoA-transferase subunit B (scoB, K01029). Genes: human OXCT1, OXCT2.
Acetoacetyl-CoA + Acetyl-CoA => (S)-3-Hydroxy-3-methylglutaryl-CoA. Reaction R01978: (S)-3-Hydroxy-3-methylglutaryl-CoA + CoA <=> Acetyl-CoA + H2O + Acetoacetyl-CoA [EC 2.3.3.10]. Catalysed by hydroxymethylglutaryl-CoA synthase (HMGCS, K01641). Genes: human HMGCS1, HMGCS2; budding yeast ERG13; Arabidopsis HMGS.
(S)-3-Hydroxy-3-methylglutaryl-CoA => Acetoacetate + Acetyl-CoA. Reaction R01360: (S)-3-Hydroxy-3-methylglutaryl-CoA <=> Acetyl-CoA + Acetoacetate [EC 4.1.3.4]. Catalysed by hydroxymethylglutaryl-CoA lyase (HMGCL, hmgL, K01640). Genes: human HMGCL, HMGCLL1; Arabidopsis AT2G26800.
Acetyl-CoA <=> Acetoacetyl-CoA. Reaction R00238: 2 Acetyl-CoA <=> CoA + Acetoacetyl-CoA [EC 2.3.1.16, 2.3.1.9]. Catalysed by acetyl-CoA C-acetyltransferase (ACAT, atoB, K00626). Genes: human ACAT1, ACAT2; budding yeast ERG10; Arabidopsis AACT1, ACAT2; E. coli atoB, yqeF.
Acetoacetate => Acetone. Reaction R01366: Acetoacetate <=> Acetone + CO2 [EC 4.1.1.4]. Catalysed by acetoacetate decarboxylase (adc, K01574).

## Diseases
Alpha-methylacetoacetic aciduria (H01076)
Succinyl CoA:3-oxoacid CoA transferase (SCOT) deficiency (H01121)
HMG-CoA synthase deficiency (H01123)

## Related pathways
Glycolysis / Gluconeogenesis (map00010)
Fatty acid degradation (map00071)
Pyruvate metabolism (map00620)
Butanoate metabolism (map00650)
